Organism: Chloroflexus aggregans (strain MD-66 / DSM 9485)

Sub-pathway: (R)-pantoate from 3-methyl-2-oxobutanoate
Step 1 of 2: 3-methyl-2-oxobutanoate hydroxymethyltransferase, gene panB (Cagg_2917), UniProt B8G644, EC 2.1.2.11
  (6R)-5,10-methylene-5,6,7,8-tetrahydrofolate + 3-methyl-2-oxobutanoate + H2O = 2-dehydropantoate + (6S)-5,6,7,8-tetrahydrofolate [RHEA:11824]
  Cofactors: Mg(2+)
  Location: Cytoplasm
  Evidence for the pathway: by sequence model

Sub-pathway: (R)-pantothenate from (R)-pantoate and beta-alanine
Step 1 of 1: Pantothenate synthetase, gene panC (Cagg_2916), UniProt B8G643, EC 6.3.2.1
  (R)-pantoate + beta-alanine + ATP = (R)-pantothenate + AMP + diphosphate + H(+) [RHEA:10912]
  Location: Cytoplasm
  Function: Catalyzes the condensation of pantoate with beta-alanine in an ATP-dependent reaction via a pantoyl-adenylate intermediate.
  Evidence for the pathway: by sequence model

Pathway: (R)-pantothenate biosynthesis (cofactor biosynthesis) in Chloroflexus aggregans (strain MD-66 / DSM 9485).
